Organism: Shigella boydii serotype 18 (strain CDC 3083-94 / BS512)

Sub-pathway: D-ribose 5-phosphate from beta-D-ribopyranose
Step 1 of 2: D-ribose pyranase, gene rbsD (SbBS512_E4172), UniProt B2TU31, EC 5.4.99.62
  beta-D-ribopyranose = beta-D-ribofuranose [RHEA:25432]
  Location: Cytoplasm
  Function: Catalyzes the interconversion of beta-pyran and beta-furan forms of D-ribose.
  Evidence for the pathway: by sequence model

Pathway: D-ribose degradation (carbohydrate metabolism) in Shigella boydii serotype 18 (strain CDC 3083-94 / BS512).
